Pathway: glycerophospholipid metabolism
Organism: Chlamydia abortus (strain DSM 27085 / S26/3) (Chlamydophila abortus)

Class: Membrane lipid metabolism

Member: Glycerol-3-phosphate dehydrogenase [NAD(P)+], gene gpsA (CAB880), UniProt Q5L4X5, EC 1.1.1.94
  dihydroxyacetone phosphate + NADH + H(+) => sn-glycerol 3-phosphate + NAD(+) [RHEA:11092]
  dihydroxyacetone phosphate + NADPH + H(+) => sn-glycerol 3-phosphate + NADP(+) [RHEA:11096]
  Location: Cytoplasm
  Function: Catalyzes the reduction of the glycolytic intermediate dihydroxyacetone phosphate (DHAP) to sn-glycerol 3-phosphate (G3P), the key precursor for phospholipid synthesis.
  Evidence for the pathway: by sequence model
